Ctnnd1: innate immunity interactions
Curated in InnateDB. Organism: Mus musculus.

- Eed physically associates with Ctnnd1 (physical association). coimmunoprecipitation, stem cell, embryo, PMID 24457600